Compound: ortho-Toluidine
KEGG compound C14403
Also called: o-Toluidine; 2-Aminotoluene

[Properties]
Formula: C7H9N
Exact mass: 107.0735
Mol weight: 107.15

[Cross-references]
CAS: 95-53-4
PubChem: 17395403
ChEBI: 66892
PDB-CCD: 51V[PDBj]
NIKKAJI: J3.953E
